Pathway figure: Composition and activation of Notch signaling pathway
Paper: Current research of the Notch pathway in hepatocellular carcinoma. Leiya Fu, et al. Eur J Med Res. 2025;30(NA). PMC12090635, F1
Text mining of the figure suggests these Homo sapiens genes: JAG2, JAG1, DLL4, DLL1, DLL3

Caption: The composition and activation of Notch signaling pathway. The main components of the Notch signaling pathway include Notch ligands, Notch receptors, DNA-binding proteins, and downstream target genes. Mammals possess four membrane-bound Notch receptors, namely, Notch1, Notch2, Notch3, and Notch4. In mammals, Notch receptors are activated by three delta-like ligands (DLL1, DLL3, and DLL4) and two Serrate/Jagged ligands (JAG1 and JAG2). Notch signaling is the activation effect of close contact between two adjacent cells, including canonical pathway and non-canonical pathway. Notch receptors are first produced in the endoplasmic reticulum and then transferred to Golgi for S1 cleavage. Notch receptors were cleaved into two fragments, NECD and TMD. These fragments are then transported to the surface of the cell membrane, where they interact with transmembrane ligands on neighboring signaling cells. Binding triggers ADAM cleavage, followed by S2 cleavage of the Notch receptor by ADAM. The cleaved portion is cleaved by the γ-secretory enzyme S3 on the cell membrane. This then leads to the release of NICD. In the classical pathway, the activated NICD is transported to the nucleus and binds to the transcription factor CSL, thereby regulating the expression of downstream genes. Some NICD that does not enter the nucleus can combine with other molecular pathways. The protein structure of the Notch ligand and receptor is shown in the upper right corner. NECD, extracellular domain; NICD, intracellular domain; ADAM, A protein containing a domain of disintegrin and metalloproteinases; γ-secretase, a membrane-bound protease responsible for S3 cleavage of Notch; NRR, a region of negative regulation; CSL,CBF1/RBPJ-kappa/Su(H)/Lag1;TAD, a transcriptional transactivation domain; PEST, a domain that contains high levels of proline, glutamic acid, serine, and threonine residues
